Possible Mus musculus genes, matched automatically to the figure's text: Trpm5, pc, pk

Caption: Proposed mechanisms underlying enteroendocrine secretion in response to T2R agonists. Binding of ligands to bitter taste receptors (BTRs) triggers a signaling cascade involving the dissociation of the G-protein gustducin into Gα and Gβγ subunits, activation of phospholipase C β2 (PLCβ2), production of diacylglycerol (DAG) and inositol 1,4,5-trisphophate (IP3), and opening of the transient receptor potential ion channel M5 (TRPM5), thereby leading to the release of intracellular Ca2+ ([Ca2+]i), Na+ influx, cellular depolarization and the secretion of neurotransmitters. DAG and [Ca2+]i also activate the protein kinase C (PKC) pathway. In addition, increases in intracellular Gα subunit activate phosphodiesterase.
Paper: Role of Intestinal Bitter Sensing in Enteroendocrine Hormone Secretion and Metabolic Control. Cong Xie, et al. Front Endocrinol (Lausanne). 2018;9:576. PMC6171477, F2
Pathway figure: Proposed mechanisms underlying enteroendocrine secretion in response to T2R agonists
